# sphingosine 1-phosphate receptor 4
KEGG ortholog K04293
Symbol: S1PR4, EDG6

Pathways:
  FoxO signaling pathway (map04068)
  Sphingolipid signaling pathway (map04071)
  Neuroactive ligand-receptor interaction (map04080)

Functional classification:
  KEGG Orthology (KO) > Brite Hierarchies > Protein families: signaling and cellular processes > G protein-coupled receptors
  G protein-coupled receptors > Rhodopsin family > Lipid > Sphingolipid

Genes in model organisms:
  Homo sapiens (human): S1PR4
  Mus musculus (house mouse): S1pr4
  Rattus norvegicus (rat): S1pr4
  Danio rerio (zebrafish): s1pr4

Cross-references:
  GO: 0038036

References:
  Graler MH et al. EDG6, a novel G-protein-coupled receptor related to receptors for bioactive lysophospholipids, is specifically expressed in lymphoid tissue. Genomics 53:164-9 (1998) PMID:9790765
